Pathway figure: RECK pathway in stromal–epithelial interaction in prostate cancer
Paper: Differential Inductive Signaling of CD90+ Prostate Cancer-Associated Fibroblasts Compared to Normal Tissue Stromal Mesenchyme Cells. Laura E. Pascal, et al. Cancer Microenviron. 2011 Apr;4(1):51-59. PMC3047627, Fig. 3
Candidate Homo sapiens genes, from OCR of the figure and alias matching: TIMP2, TIMP1, TIMP3, TIMP4, AN, MMP3, MMP9, MMP1, MMP2, MMP14, RECK, HRAS

Caption: Schematic of RECK pathway in stromal–epithelial interaction in prostate cancer. Decreased RECK expression leads to activation of MMPs and degradation of ECM proteins allowing dissemination of tumor cells. Virtual Northern blot format shows array signals for MMP9, HRAS and RECK in NP stromal vs. CP stromal cells (1 and 2 from two different specimens) and for TIMPs in NP epithelial vs. CP cancer cells
